SynGO synapse annotation of Rac1
GO-CAM causal activity model. Organism: Mus musculus.
Rationale: Figure 3: immunogold EM imaging of Rac1 in mouse CA1 hippocampus showed localization to synaptic vesicle membranes and pre-/post-synaptic plasma membranes.. Experimental description: Results, Figure 3 legend: "Representative pre-embedding immunogold-labeled electron micrographs from 5- to 6-month-old mice in hippocampal CA1 for (C) Rac1 and (D) ArpC2." Antibody Anti-Rac1 (clone 102) (mouse monoclonal) BD Biosciences Cat# 610650; RRID:AB_397977

Annotated activities:
1. activity of Rac1 [PMID 34269176]
   occurs in: presynaptic membrane (part of hippocampal formation) [PMID 34269176]

Gene products: Rac1